Pathway figure: Schematic diagram illustrating potential (speculative at the moment) cellular mechanisms of MP/NP toxicity
Paper: Toxicity of Microplastics and Nanoplastics in Mammalian Systems. Cheryl Qian Ying Yong, et al. Int J Environ Res Public Health. 2020 Mar;17(5):1509. PMC7084551, F1

Caption: A schematic diagram illustrating potential (speculative at the moment) cellular mechanisms of MP/NP toxicity. MPs/NPs can be taken up through ingestion and inhalation. MPs/NPs could damage the plasma membrane and impair the gut barrier (left). These could also perturb signaling of cell surface receptors, and alter gene expression in the nucleus. Endocytosed MPs/NPs could also perturb the endocytic pathway function and compromise the endosomal membranes. Stresses arising from the above could activate the cellular innate immune system, with endogenous and secreted damage-associated molecular patterns (DAMP) inducing the innate immunity-mediating toll-like receptors (TLRs). Stresses could induce ROS production from the NADP oxidases (NOXs). Mitochondrial impairment, either by MPs/NPs from endosomes or in response to stresses, could also produce more ROS through impairment in the efficiency of electron transport chain (ETC) processes. MPs/NPs gain access into the circulation if the gut–vascular barrier is compromised or it may speculatively occur by transcytosis, thus reaching other organs. The lung probably has a more direct access to airborne MPs/NPs (right).
